Pathway figure: Network annotation of genes differentially expressed according to the CD133 status in HT-29 using ingenuity pathway analyses
Paper: Genome and Transcriptome Profiles of CD133-Positive Colorectal Cancer Cells. Timo Gaiser, et al. Am J Pathol. 2011 Apr;178(4):1478-1488. PMC3078450, Figure 5
Text mining of the figure suggests these Homo sapiens genes: FGFR3, BMI1, JAG1, CDKN2A, IL13, FGFR1, APC, CTNNB1, WNT3A, TNC, PAXIP1

Caption: Network annotation of genes differentially expressed according to the CD133 status in HT-29 using ingenuity pathway analyses. Red, genes up-regulated in CD133+; green, genes down-regulated in CD133+. Dark red or green shade, genes with > threefold differential expression; light red or green shade, genes with lower difference in expression. All genes spotted were deregulated significantly (P < 0.0001).
